# Desipramine Action Pathway (SMP0000423, PW000425)

Organism: Homo sapiens
Category: Metabolite Pathway / Drug Action

## Reactions
1. Transport: Desipramine [Cytosol] => Desipramine [Extracellular Space]
2. Oxygen + NADPH + Desipramine + Hydrogen Ion => Water + 2-hydroxydesipramine + NADP; enzyme: Cytochrome P450 2D6 (CYP2D6); EC 1.14.14.1; in Endoplasmic Reticulum Membrane
3. 2-hydroxydesipramine => 2-Hydroxy-desipramine glucuronide
4. Transport: Potassium [Cytoplasm] => Potassium [Extracellular Space]; transporter: Nicotinic Acetylcholine Receptor (CHRNB2, CHRNA4), Voltage Gated Potassium Channel (KCND2, KCNIP2)
5. Transport: Sodium [Extracellular Space] => Sodium [Cytoplasm]; transporter: Sodium channel (SCN10A, SCN1B), Nicotinic Acetylcholine Receptor (CHRNB2, CHRNA4)
6. Transport: Calcium [Extracellular Space] => Calcium [Cytoplasm]; transporter: L type Calcium channel (CACNA2D2, CACNB1, CACNA1A), Nicotinic Acetylcholine Receptor (CHRNB2, CHRNA4), Glutamate receptor ionotropic (GRIN3A, GRIN2A, GRIN1)
7. Transport: Norepinephrine => Norepinephrine [Extracellular Space]
8. Transport: Sodium [Extracellular Space] + Norepinephrine [Extracellular Space] => Norepinephrine + Sodium; transporter: Sodium-dependent noradrenaline transporter (SLC6A2)
9. Transport: Serotonin => Serotonin [Extracellular Space]
10. Transport: Sodium [Extracellular Space] + Serotonin [Extracellular Space] => Serotonin + Sodium; transporter: Sodium-dependent serotonin transporter (SLC6A4)
11. Transport: Sodium [Extracellular Space] + Dopamine [Extracellular Space] => Dopamine + Sodium; transporter: Sodium-dependent dopamine transporter (SLC6A3)
12. Transport: Dopamine => Dopamine [Extracellular Space]
13. Adenosine triphosphate [Neuron, Cytoplasm] + Water [Neuron, Cytoplasm] + 3 Sodium [Neuron, Cytoplasm] + 2 Potassium [Neuron, Extracellular Space] => Adenosine diphosphate [Neuron, Cytoplasm] + Phosphate [Neuron, Cytoplasm] + 3 Sodium [Neuron, Extracellular Space] + 2 Potassium [Neuron, Cytoplasm]; enzyme: Sodium/potassium ATPase (ATP1A3, ATP1A2, FXYD2, ATP1B3, ATP1A4, ATP1B2, ATP1B1, ATP1A1) in Cell Membrane; EC 3.6.3.9
14. Pro-opiomelanocortin (POMC) => Beta-endorphin (POMC); enzyme: Neuroendocrine convertase 2 (PCSK2); EC 3.4.21.94
15. Transport: Beta-endorphin (POMC) => Beta-endorphin (POMC) [Extracellular Space]

## Regulation
Activation (+): Norepinephrine activation of Alpha-1A adrenergic receptor; Alpha-1A adrenergic receptor (ADRA1A) [Cell Membrane]; Norepinephrine [Extracellular Space]
Activation (+): Dopamine activation of dopamine receptor; Dopamine [Extracellular Space]; D(1A) dopamine receptor (DRD1) [Cell Membrane]
Activation (+): Beta-Endorphin activation of Mu-Type Receptor; Beta-endorphin (POMC) [Extracellular Space]; Mu-type opioid receptor (OPRM1) [Cell Membrane]
Activation (+): Serotonin activate of 5-hydroxytryptamine receptor 1A; 5-hydroxytryptamine receptor 1A (HTR1A) [Cell Membrane]; Serotonin [Extracellular Space]
Inhibition (-): Desipramine inhibition of Sodium-dependent noradrenaline transporter; Desipramine; Sodium-dependent noradrenaline transporter (SLC6A2) [Cell Membrane]
Inhibition (-): Desipramine inhibition of Sodium-dependent serotonin transporter; Desipramine; Sodium-dependent serotonin transporter (SLC6A4) [Cell Membrane]

## Linked pathways
Beta-Endorphin activation of Mu-Type Receptor; Serotonin activate of 5-hydroxytryptamine receptor 1A; Norepinephrine activation of Alpha-1A adrenergic receptor; Dopamine activation of dopamine receptor; Desipramine inhibition of Sodium-dependent noradrenaline transporter; Desipramine inhibition of Sodium-dependent serotonin transporter

## Proteins
Glutamate [NMDA] receptor subunit 3A (GRIN3A, Q8TCU5); Sodium channel subunit beta-1 (SCN1B, Q07699); Sodium channel protein type 10 subunit alpha (SCN10A, Q9Y5Y9); Sodium-dependent noradrenaline transporter (SLC6A2, P23975); Sodium-dependent serotonin transporter (SLC6A4, P31645); Voltage-dependent calcium channel subunit alpha-2/delta-2 (CACNA2D2, Q9NY47); Sodium-dependent dopamine transporter (SLC6A3, Q01959); Voltage-dependent P/Q-type calcium channel subunit alpha-1A (CACNA1A, O00555); Glutamate [NMDA] receptor subunit zeta-1 (GRIN1, Q05586); 5-hydroxytryptamine receptor 1A (HTR1A, P08908); Voltage-dependent L-type calcium channel subunit beta-1 (CACNB1, Q02641); Kv channel-interacting protein 2 (KCNIP2, Q9NS61); Glutamate [NMDA] receptor subunit epsilon-1 (GRIN2A, Q12879); Potassium voltage-gated channel subfamily D member 2 (KCND2, Q9NZV8); Sodium/potassium-transporting ATPase subunit alpha-2 (ATP1A2, P50993); Sodium/potassium-transporting ATPase subunit alpha-3 (ATP1A3, P13637); Cytochrome P450 2D6 (CYP2D6, P10635); Alpha-1A adrenergic receptor (ADRA1A, P35348); ATPase, (Na+)/K+ transporting, beta 4 polypeptide (B7ZKV8); Beta-endorphin (POMC, P01203); Sodium/potassium-transporting ATPase subunit gamma (FXYD2, P54710); Sodium/potassium-transporting ATPase subunit beta-3 (ATP1B3, P54709); Neuroendocrine convertase 2 (PCSK2, P16519); Neuronal acetylcholine receptor subunit alpha-4 (CHRNA4, P43681); Pro-opiomelanocortin (POMC, P01189); D(1A) dopamine receptor (DRD1, P21728); Neuronal acetylcholine receptor subunit beta-2 (CHRNB2, P17787); Sodium/potassium-transporting ATPase subunit beta-1 (ATP1B1, P05026); Sodium/potassium-transporting ATPase subunit beta-2 (ATP1B2, P14415); Sodium/potassium-transporting ATPase subunit alpha-4 (ATP1A4, Q13733); Sodium/potassium-transporting ATPase subunit alpha-1 (ATP1A1, P05023); Mu-type opioid receptor (OPRM1, P35372)

## Metabolites
2-Hydroxy-desipramine glucuronide; 2-hydroxydesipramine; Adenosine diphosphate; Adenosine triphosphate; Calcium; Desipramine; Dopamine; Hydrogen Ion; NADP; NADPH; Norepinephrine; Oxygen; Phosphate; Potassium; Serotonin; Sodium; Water

## Description
Desipramine is a tricyclic antidepressant that exerts its therapeutic effects by inhibiting norepinephrine and serotonin reuptake in the brain. It does so by competing for the same binding site as norepinephrine on the sodium-dependent noradraneline transporter (SLC6A2) and by competing with serotonin for binding to the sodium-dependent serotonin transporter (SLC6A4). This increases the concentrations of both norepinephrine and serotonin in their respective synapses and reverses the state of low concentrations of both neurotransmitters found in depression. Higher concentrations of norepinephrine and serotonin have also been shown to have long-term neuromodulatory effects. Binding of these neurotransmitters to their respective receptors activate adenylate cyclase, which produces cAMP. cAMP activates protein kinase A which activates cAMP-responsive binding protein 1 (CREB-1). CREB-1 enters the nucleus and affects transcription of brain-derived neurotrophic factor (BDNF). BDNF subsequently stimulates neurogenesis, which may contribute to the long-term reversal of depression.

## References
PMID 15600376, PMID 2008212, PMID 7488042, PMID 9655936, PMID 8452685, PMID 7681602, PMID 7684072, PMID 2574001, PMID 15768052, PMID 21289075, PMID 11176968, PMID 10049321, PMID 8898206, PMID 1385409, PMID 1309651, PMID 7916667, PMID 9880589, PMID 10766861, PMID 10762351, PMID 9839820